# Ethylene-responsive transcription factor ESR1 (ESR1, UniProt Q9SAD4)

Organism: Arabidopsis thaliana

## Reactions it takes part in
Ethylene-responsive transcription factor ESR1 => Ethylene-responsive transcription factor ESR1 + Phosphate; catalysed by cAMP-dependent protein kinase catalytic subunit beta
Ethylene-responsive transcription factor ESR1 + Phosphate => Ethylene-responsive transcription factor ESR1; catalysed by Serine/threonine-protein phosphatase PP1-alpha catalytic subunit
Ethylene-responsive transcription factor ESR1 => Ethylene-responsive transcription factor ESR1 with phosphate; catalysed by cAMP-dependent protein kinase catalytic subunit beta